An enzyme

Reaction
  D-apiose = apulose

Reactions in KEGG
  D-Apiose <=> Apulose (R12665)

Substrates
  D-apiose

Products
  apulose

This enzyme is D-apiose isomerase.
EC 5.3.1.36
Class: Isomerases > Intramolecular oxidoreductases > Interconverting aldoses and ketoses, and related compounds
Systematic name: D-apiose isomerase
Also called: apsI (gene name)

Comment
  The enzyme, characterized from several bacterial species, is involved in a catabolic pathway for D-apiose.

Orthologs
  D-apiose isomerase (apsI, K24672)

History
  EC 5.3.1.36 created 2020

References
  Carter MS et al. Functional assignment of multiple catabolic pathways for D-apiose. Nat Chem Biol 14:696-705 (2018) PMID:29867142
